TRNA-queuosine biosynthesis in Bordetella pertussis (strain Tohama I / ATCC BAA-589 / NCTC 13251)

Class: tRNA modification

Member: S-adenosylmethionine:tRNA ribosyltransferase-isomerase, gene queA (BP1050), UniProt Q7VZ81, EC 2.4.99.17
  7-aminomethyl-7-carbaguanosine(34) in tRNA + S-adenosyl-L-methionine = epoxyqueuosine(34) in tRNA + adenine + L-methionine + 2 H(+) [RHEA:32155]
  Location: Cytoplasm
  Evidence for the pathway: by sequence model
Member: NADPH-dependent 7-cyano-7-deazaguanine reductase, gene queF (BP2084), UniProt Q7VWV5, EC 1.7.1.13
  7-aminomethyl-7-carbaguanine + 2 NADP(+) = 7-cyano-7-carbaguanine + 2 NADPH + 3 H(+) [RHEA:13409]
  Location: Cytoplasm
  Function: Catalyzes the NADPH-dependent reduction of 7-cyano-7-deazaguanine (preQ0) to 7-aminomethyl-7-deazaguanine (preQ1).
  Evidence for the pathway: by sequence model
Member: Epoxyqueuosine reductase QueH, gene queH (BP1259), UniProt Q7VYQ1, EC 1.17.99.6
  epoxyqueuosine(34) in tRNA + AH2 = queuosine(34) in tRNA + A + H2O [RHEA:32159] PMID:28128549
  Evidence for the pathway: curator inference (PMID:28128549)
